Bosentan
organism not stated, Comparative Toxicogenomics Database, MeSH D000077300

Bosentan results in decreased activity of protein:
- ABCB11, SLC10A1, SLCO1A2 (PMID 23721565)
- EDN1 (PMID 15063187)

Bosentan results in increased expression of:
- CYP2C9, CYP3A4 (PMID 16550733)

Interactions in context:
- Bosentan binds to and results in decreased activity of EDNRA protein (PMID 10796056, 11922906, 15093706)
- Bosentan binds to and results in decreased activity of EDNRB protein (PMID 10796056, 11922906, 15093706)

Effects on cell and tissue processes:
- Bosentan results in decreased regulation of blood pressure, in Cardiovascular System (PMID 10353441)
- Bosentan inhibits the reaction [[15-Hydroxy-11 alpha,9 alpha-(epoxymethano)prosta-5,13-dienoic Acid co-treated with EDN1 protein] results in increased vasodilation], in Lung, Blood Vessels (PMID 8864526)
- Bosentan results in increased vasodilation, in Cardiovascular System (PMID 10353441)
